# DIE2, dolichyl-P-Glc:Glc(2)Man(9)GlcNAc(2)-PP-dolichol alpha-1,2- glucosyltransferase (Saccharomyces cerevisiae S288c)

Lipid-related gene in the LIPID MAPS Proteome Database (LMP007336). Gene ID 853142. UniProt P50076.

Synonyms: ALG10
EC Number: 2.4.1.256
Catalytic Activity: Dolichyl beta-D-glucosyl phosphate + D-Glc- alpha-(1->3)-D-Glc-alpha-(1->3)-D-Man-alpha-(1->2)-D-Man-alpha- (1->2)-D-Man-alpha-(1->3)-[D-Man-alpha-(1->2)-D-Man-alpha-(1->3)- (D-Man-alpha-(1->2)-D-Man-alpha-(1->6))-D-Man-alpha-(1->6)]-D-Man- beta-(1->4)-D-GlcNAc-beta-(1->4)-D-GlcNAc-diphosphodolichol = D- Glc-alpha-(1->2)-D-Glc-alpha-(1->3)-D-Glc-alpha-(1->3)-D-Man- alpha-(1->2)-D-Man-alpha-(1->2)-D-Man-alpha-(1->3)-[D-Man-alpha- (1->2)-D-Man-alpha-(1->3)-(D-Man-alpha-(1->2)-D-Man-alpha-(1->6))- D-Man-alpha-(1->6)]-D-Man-beta-(1->4)-D-GlcNAc-beta-(1->4)-D- GlcNAc-diphosphodolichol + dolichyl phosphate
Catalytic Activity: Dolichyl beta-D-glucosyl phosphate + D-Glc- alpha-(1->3)-D-Glc-alpha-(1->3)-D-Man-alpha-(1->2)-D-Man-alpha- (1->2)-D-Man-alpha-(1->3)-[D-Man-alpha-(1->2)-D-Man-alpha-(1->3)- (D-Man-alpha-(1->2)-D-Man-alpha-(1->6))-D-Man-alpha-(1->6)]-D-Man- beta-(1->4)-D-GlcNAc-beta-(1->4)-D-GlcNAc-diphosphodolichol = D- Glc-alpha-(1->2)-D-Glc-alpha-(1->3)-D-Glc-alpha-(1->3)-D-Man- alpha-(1->2)-D-Man-alpha-(1->2)-D-Man-alpha-(1->3)-[D-Man-alpha- (1->2)-D-Man-alpha-(1->3)-(D-Man-alpha-(1->2)-D-Man-alpha-(1->6))- D-Man-alpha-(1->6)]-D-Man-beta-(1->4)-D-GlcNAc-beta-(1->4)-D- GlcNAc-diphosphodolichol + dolichyl phosphate. {ECO:0000269 PubMed:9597543}.
Function: Adds the third glucose residue to the lipid-linked oligosaccharide precursor for N-linked glycosylation. Transfers glucose from dolichyl phosphate glucose (Dol-P-Glc) onto the lipid-linked oligosaccharide Glc(2)Man(9)GlcNAc(2)-PP-Dol
Function: Adds the third glucose residue to the lipid-linked oligosaccharide precursor for N-linked glycosylation. Transfers glucose from dolichyl phosphate glucose (Dol-P-Glc) onto the lipid-linked oligosaccharide Glc(2)Man(9)GlcNAc(2)-PP-Dol. {ECO:0000269 PubMed:9597543}.
Pathway: Protein modification; protein glycosylation.
Similarity: Belongs to the ALG10 glucosyltransferase family
Similarity: Belongs to the ALG10 glucosyltransferase family. {ECO:0000305}.
Subcellular Location: Endoplasmic reticulum membrane {ECO:0000269 PubMed:9597543}; Multi-pass membrane protein {ECO:0000269 PubMed:9597543}.
Subcellular Location: Endoplasmic reticulum membrane ; Multi-pass membrane protein .
KEGG pathways: Metabolic pathways; N-Glycan biosynthesis; N-glycan precursor biosynthesis
Reactome pathways: Asparagine N-linked glycosylation; Biosynthesis of the N-glycan precursor (dolichol lipid-linked oligosaccharide, LLO) and transfer to a nascent protein; Metabolism of proteins; Post-translational protein modification
GO function: dolichyl-phosphate-glucose-glycolipid alpha-glucosyltransferase activity (IDA)
GO process: dolichol-linked oligosaccharide biosynthetic process (TAS); protein N-linked glycosylation (IMP)
GO component: endoplasmic reticulum membrane (IMP); integral component of membrane (IEA)
Domains: Alg10